Ortholog: 2-aminophenol/2-amino-5-chlorophenol 1,6-dioxygenase subunit alpha
KEGG ortholog K15058
Symbol: amnA

## Reactions catalysed
- 2-Aminophenol + Oxygen <=> 2-Aminomuconate semialdehyde (R05405)

## Pathways
- Aminobenzoate degradation (map00627)
- Microbial metabolism in diverse environments (map01120)

## References
- Wu JF et al. A novel 2-aminophenol 1,6-dioxygenase involved in the degradation of p-chloronitrobenzene by Comamonas strain CNB-1: purification, properties, genetic cloning and expression in Escherichia coli. Arch Microbiol 183:1-8 (2005) doi:10.1007/s00203-004-0738-5
- Takenaka S et al. Complete nucleotide sequence and functional analysis of the genes for 2-aminophenol metabolism from Pseudomonas sp. AP-3. Arch Microbiol 174:265-72 (2000) doi:10.1007/s002030000203
